ankyrin repeat and IBR domain-containing protein 1
KEGG ortholog K11967
Symbol: ANKIB1
EC: 2.3.2.31

Functional classification:
  KEGG Orthology (KO) > Brite Hierarchies > Protein families: genetic information processing > Ubiquitin system
  Enzymes > 2. Transferases > 2.3  Acyltransferases > 2.3.2  Aminoacyltransferases > 2.3.2.31  RBR-type E3 ubiquitin transferase
  Ubiquitin system > Ubiquitin ligases (E3) > Single Ring-finger type E3 > RBR proteins

Genes in model organisms:
  Homo sapiens (human): ANKIB1
  Mus musculus (house mouse): Ankib1
  Rattus norvegicus (rat): Ankib1
  Danio rerio (zebrafish): ankib1b, ankib1a

References:
  Miller SL et al. Analysis of the role of ubiquitin-interacting motifs in ubiquitin binding and ubiquitylation. J Biol Chem 279:33528-37 (2004) doi:10.1074/jbc.M313097200
